CALML3
Organism: Homo sapiens
Identifier: P27482
Protein name: Calmodulin-like protein 3

Regulation collected from pathway and interaction resources:
1. Signalling regulators without a cited paper, each inhibits CALML3: PPP1CA, PPP1CB, PPP1CC, PPP1R3A, PPP1R3B, PPP1R3C, PPP1R3D [Wang]
2. FOXP3 (Forkhead box protein P3) regulates transcription of CALML3 [HTRIdb; PMID 20554955]
3. Binding partners, no direction known: IQCN [HPRD, IntAct, SPIKE; PMID 16189514, 25416956]; MYO10 [DOMINO, HINT, HPRD, IntAct, SPIKE; PMID 18570893, 11278607, 25416956]

Intercellular roles and location: intracellular, ligand